N/A, Unknown leads to Proliferation, Cell proliferation in the absence of cytotoxicity
Key event relationship 324, AOP-Wiki
Upstream event: N/A, Unknown
Downstream event: Proliferation, Cell proliferation in the absence of cytotoxicity

Part of:
- Uncharacterized liver damage leading to hepatocellular carcinoma (AOP 1)